Pathway figure: Biosynthetic pathway of O-glycans
Paper: Generation of Novel Anti-MUC1 Monoclonal Antibodies with Designed Carbohydrate Specificities Using MUC1 Glycopeptide Library. Shoichi Naito, et al. ACS Omega. 2017 Nov 30;2(11):7493-7505. PMC6044872, F2
Text mining of the figure suggests these Homo sapiens genes: DST, ST6GALNAC1, ST6GALNAC2, ST3GAL1

Caption: Biosynthetic pathway of O-glycans. A schematic representation of the synthesis of O-glycans, especially focused on the sugar at the O-6 position of the GalNAc residue. O-Glycan structures and glycosyltransferases are indicated.
